KCNA4 (Homo sapiens): relations recorded in Comparative Toxicogenomics Database
This database curates links between chemicals and genes. Its gene-to-gene pairs are inferred by rule, often only because both genes are linked to the same chemical, so the cited papers may not show a direct effect.

KCNA4 is affected by 2-palmitoylglycerol [PMID 37199045]; Arsenic [PMID 21291286]; CGP 52608 [PMID 28238834]; Delta(9)-tetrahydrocannabinol [PMID 29691375]; aflatoxin B1 [PMID 27153756]; atrazine [PMID 22378314]; benzo[a]pyrene [PMID 27901495]; bis(2-ethylhexyl) phthalate [PMID 31163220]; bisphenol A [PMID 31601247]; doxorubicin [PMID 29803840]; fulvestrant [PMID 31601247]; valproic acid [PMID 29154799].
KCNA4 is in a complex with RORA.